RPL4: innate immunity interactions
Curated in InnateDB. Organism: Homo sapiens.

RNF2 (RING1B) physically associates with RPL4 (physical association). anti bait coimmunoprecipitation, epithelial cell, prostate gland, PMID 24457600